Organism: Mycobacterium tuberculosis H37Rv
Source: Abasy Atlas

Targets (3):
- acg, NAD(P)H nitroreductase acg: weak evidence
- Rv1116, hypothetical protein: weak evidence
- hspX, alpha-crystallin: weak evidence

Regulon: clgR regulon
Regulator gene: transcriptional regulator ClgR
